Pathway figure: Proposed metabolic pathways of the TCA cycle, inferred from the Kangiella core genome
Paper: Comparative Genomics Reveals Evidence of Genome Reduction and High Extracellular Protein Degradation Potential in Kangiella. Jiahua Wang, et al. Front Microbiol. 2018;9:1224. PMC6000758, F3

Caption: Proposed metabolic pathways of the TCA cycle, inferred from the Kangiella core genome. Ovals in blue represent the amino acid/oligopeptide transporters and protein-secreting systems. Black arrows show the flow of the metabolic pathway. X marks in the red color show the genes absent only in K. profundi FT102 (confirmed by PCR and growth experiments), whereas X marks in black represent the genes absent in K. profundi FT102 and at least one other species (but not all the species used here).
